Pathway figure: Strategies for pharmacological manipulation of glucocorticoid activity
Paper: Therapeutic manipulation of glucocorticoid metabolism in cardiovascular disease. Patrick WF Hadoke, et al. Br J Pharmacol. 2009 Mar;156(5):689-712. PMC2697748, F1
Candidate Homo sapiens genes, from OCR of the figure and alias matching: DHRS9

Caption: Strategies for pharmacological manipulation of glucocorticoid activity. (A) Therapeutic manipulation of glucocorticoid generation and action. Synthesis of active glucocorticoids (predominantly cortisol in man and corticosterone in rodents) can be targeted by inhibiting key enzymes in the pathway. Action of glucocorticoids on corticosteroid receptors can be blocked using selective antagonists of glucocorticoid (GR) and mineralocorticoid (MR) receptors. (B) Manipulation of glucocorticoid metabolism. Glucocorticoid generation in target tissues can be targeted using inhibitors of 11β-hydroxysteroid dehydrogenase (11-HSD) which interconverts active steroid and its inert 11-keto metabolite. Clearance of glucocorticoids by 5α-reductase is also inhibited by compounds used to inhibit conversion of testosterone into dihydrotestosterone.
